unm_swuv28c (ZFIN:ZDB-GENE-150729-29)
GO-CAM causal activity model. Organism: Danio rerio.

Annotated activities:
- ZDB-GENE-150729-29 acts causally upstream of or within liver development [PMID 25824031]
- ZDB-GENE-150729-29 acts causally upstream of or within digestive tract development [PMID 25824031]